activin receptor type-1B
KEGG ortholog K13567
Symbol: ACVR1B, ALK4
EC: 2.7.11.30

[Pathways]
Cytokine-cytokine receptor interaction (map04060)
TGF-beta signaling pathway (map04350)
Signaling pathways regulating pluripotency of stem cells (map04550)
map04900 (map04900)

[Diseases]
Pancreatic cancer (H00019)

[Functional classification]
KEGG Orthology (KO) > Brite Hierarchies > Protein families: metabolism > Protein kinases
Enzymes > 2. Transferases > 2.7  Transferring phosphorus-containing groups > 2.7.11  Protein-serine/threonine kinases > 2.7.11.30  receptor protein serine/threonine kinase
Protein kinases > Receptor serine/threonine kinases (RSTK): TKL group > TGFBR1 family [OT]

[Genes in model organisms]
Homo sapiens (human): ACVR1B
Mus musculus (house mouse): Acvr1b
Rattus norvegicus (rat): Acvr1b
Danio rerio (zebrafish): acvr1ba, acvr1bb

[Cross-references]
GO: 0016361

[References]
ten Dijke P et al. Activin receptor-like kinases: a novel subclass of cell-surface receptors with predicted serine/threonine kinase activity. Oncogene 8:2879-87 (1993) PMID:8397373
